MNXR120767: (4-hydroxyphenyl)alkanoate synthase

Reaction: O-(S-19-(4-hydroxyphenyl)-nonadecanoylpantetheine-4'-phosphoryl)serine residue + 9 CO2 + 18 NADP(+) + 9 CoA + 9 H2O = 9 malonyl-CoA + O-[S-(4-hydroxybenzyl)pantetheine-4'-phosphoryl]serine residue + 27 H(+) + 18 NADPH
Mass and charge balanced.
Compounds:
- O-(S-19-(4-hydroxyphenyl)-nonadecanoylpantetheine-4'-phosphoryl)serine residue (MNXM1091426; chebi:133301), C39H65N3O10PS*2, charge -1, SMILES [*]N[C@@H](COP(=O)([O-])OCC(C)(C)[C@@H](O)C(=O)NCCC(=O)NCCSC(=O)CCCCCCCCCCCCCCCCCCC1=CC=C(O)C=C1)C([*])=O
- CO2 (MNXM13; chebi:16526), CO2, charge 0, SMILES O=C=O
- NADP(+) (MNXM5; chebi:58349), C21H25N7O17P3, charge -3, SMILES NC(=O)C1=CC=C[N+]([C@@H]2O[C@H](COP(=O)([O-])OP(=O)([O-])OC[C@H]3O[C@@H](N4C=NC5=C4N=CN=C5N)[C@H](OP(=O)([O-])[O-])[C@@H]3O)[C@@H](O)[C@H]2O)=C1
- CoA (MNXM727276; chebi:57287), C21H32N7O16P3S, charge -4, SMILES CC(C)(COP(=O)([O-])OP(=O)([O-])OC[C@H]1O[C@@H](N2C=NC3=C2N=CN=C3N)[C@H](O)[C@@H]1OP(=O)([O-])[O-])[C@@H](O)C(=O)NCCC(=O)NCCS
- H2O (WATER; mnx:WATER), H2O, charge 0, SMILES [H]O[H]
- malonyl-CoA (MNXM1106093; chebi:57384), C24H33N7O19P3S, charge -5, SMILES CC(C)(COP(=O)([O-])OP(=O)([O-])OC[C@H]1O[C@@H](N2C=NC3=C2N=CN=C3N)[C@H](O)[C@@H]1OP(=O)([O-])[O-])[C@@H](O)C(=O)NCCC(=O)NCCSC(=O)CC(=O)[O-]
- O-[S-(4-hydroxybenzyl)pantetheine-4'-phosphoryl]serine residue (MNXM166385; chebi:138321), C21H29N3O10PS*2, charge -1, SMILES [*]N[C@@H](COP(=O)([O-])OCC(C)(C)[C@@H](O)C(=O)NCCC(=O)NCCSC(=O)C1=CC=C(O)C=C1)C([*])=O
- H(+) (MNXM1; mnx:PROTON), H, charge 1, SMILES [H+]
- NADPH (MNXM738702; chebi:57783), C21H26N7O17P3, charge -4, SMILES NC(=O)C1=CN([C@@H]2O[C@H](COP(=O)([O-])OP(=O)([O-])OC[C@H]3O[C@@H](N4C=NC5=C4N=CN=C5N)[C@H](OP(=O)([O-])[O-])[C@@H]3O)[C@@H](O)[C@H]2O)C=CC1
EC numbers: 2.3.1.261 ((4-hydroxyphenyl)alkanoate synthase)

The same reaction in each source database:
- MetaCyc RXN-17236: 4-hydroxybenzoyl-[4-hydroxyphenylalkanoate synthase] + 9 malonyl-CoA + 18 NADPH + 27 H+ => 19-(4-hydroxyphenyl)nonadecanoyl-[4-hydroxyphenylalkanoate synthase] + 9 coenzyme A + 9 CO2 + 18 NADP+ + 9 H2O
- ModelSEED rxn42040: 18 NADPH + 27 H+ + 9 Malonyl-CoA + 4-Hydroxybenzoyl-pks15 = 9 H2O + 18 NADP + 9 CoA + 9 CO2 + 4-hydroxyphenylnonadecanoyl-PKS15
